RAB6B (Homo sapiens): relations recorded in Comparative Toxicogenomics Database
This database curates links between chemicals and genes. Its gene-to-gene pairs are inferred by rule, often only because both genes are linked to the same chemical, so the cited papers may not show a direct effect.

RAB6B has its expression controlled by NOG [PMID 27188386].
RAB6B is affected by 2,4-dibromophenyl 2,4,6-tribromophenyl ether [PMID 31675489]; 3,3',5,5'-tetrabromobisphenol A [PMID 31675489]; Cuprizon [PMID 34122009]; N(alpha)-methyl-L-tryptophan [PMID 31054353]; all-trans-retinoic acid [PMID 33167477]; atrazine [PMID 22378314]; benzo[a]pyrene [PMID 27901495]; birabresib [PMID 35486664]; bisphenol A [PMID 31675489]; cadmium atom [PMID 35301059, 37325564]; cadmium dichloride [PMID 21457566, 26472689]; cannabidiol [PMID 34122009]; carbamazepine [PMID 25979313]; cisplatin [PMID 27392435]; cyclosporin A [PMID 27989131]; decabromodiphenyl ether [PMID 31675489]; dorsomorphin [PMID 27188386]; doxorubicin [PMID 29803840]; hydrogen peroxide [PMID 20044591]; hydroquinone O-beta-D-glucopyranoside [PMID 17103032]; kojic acid [PMID 16595896]; lead(0) [PMID 28903495]; nickel atom [PMID 24768652, 25583101]; paracetamol [PMID 26690555]; phenylmercury acetate [PMID 26272509, 27188386].
RAB6B is affected by potassium dichromate [PMID 23718831]; silicon dioxide [PMID 25895662]; sunitinib [PMID 31533062]; trichostatin A [PMID 24935251]; valproic acid [PMID 19101580, 23179753, 25979313, 27188386, 28001369].